notoginsenoside K
Mus musculus, Comparative Toxicogenomics Database, MeSH C516809

Effects on cell and tissue processes:
- notoginsenoside K results in increased immunoglobulin production involved in immunoglobulin-mediated immune response, in Serum (PMID 11724237)
